A KEGG ortholog group

Pathways:
  Protein processing in endoplasmic reticulum (map04141)

Functional classification:
  KEGG Orthology (KO) > Brite Hierarchies > Protein families: metabolism > Peptidases and inhibitors
  Peptidases and inhibitors > Cysteine peptidases > Family C88

This ortholog is ubiquitin thioesterase OTU1.
KEGG ortholog K13719
Symbol: OTU1, YOD1
EC: 3.1.2.-

Genes in model organisms:
  Homo sapiens (human): YOD1
  Mus musculus (house mouse): Yod1
  Drosophila melanogaster (fruit fly): Yod1
  Saccharomyces cerevisiae (budding yeast): OTU1
  Arabidopsis thaliana (thale cress): AT1G50670
  Rattus norvegicus (rat): Yod1
  Danio rerio (zebrafish): yod1
  Schizosaccharomyces pombe (fission yeast): otu1
  Oryza sativa japonica (Japanese rice): 4328405

References:
  Drag M et al. Positional-scanning fluorigenic substrate libraries reveal unexpected specificity determinants of DUBs (deubiquitinating enzymes). Biochem J 415:367-75 (2008) doi:10.1042/BJ20080779
  Ernst R et al. The otubain YOD1 is a deubiquitinating enzyme that associates with p97 to facilitate protein dislocation from the ER. Mol Cell 36:28-38 (2009) doi:10.1016/j.molcel.2009.09.016
